Pathway figure: In some cases, migration and invasion are stimulated through NGF or proNGF upon activation of p75NTR and TrkA
Paper: From Neural Crest Development to Cancer and Vice Versa: How p75NTR and (Pro)neurotrophins Could Act on Cell Migration and Invasion?. Sabine Wislet, et al. Front Mol Neurosci. 2018;11:244. PMC6115613, F4
Automatic matches of the figure's words to Homo sapiens gene names (unchecked): NGF, MMP2, MMP9, KIDINS220, CTNNB1, SRC, RHOA, TWIST1, JUN, LEF1, TCF4

Caption: In some cases, migration and invasion are stimulated through NGF or proNGF upon activation of p75NTR and TrkA. Two main pathways are described in that context: (1) ephrin-B receptor activated through interaction with ephrin-ligand (from surrounding cells) phosphorylate Kidins220/ARMS leading to increase p75NTR/TrkA affinity for NGF (; ; ). Upon NGF activation, p75NTR/TrkA/Kidins220/ARMS activate MAPkinase pathway (). (2) Migration and invasion is also activated through proNGF/sortilin/p75NTR/TrkA (). In this context, SRC/RhoA signaling pathway is activated leading to cytoskeleton remodeling (). (A) Information collected from NCC migration and invasion during the development. (B) Information collected from cancer studies (highlighted in blue). Orange and blue borders = information related to both situations, NCC and cancer cells migration and invasion.
